nivalenol (cpd33719) in ModelSEED biochemistry

formula C15H20O7, charge 0, mass 312.319; SMILES CC1=C[C@H]2O[C@@H]3[C@H](O)[C@@H](O)[C@](C)(C34CO4)[C@@]2(CO)[C@H](O)C1=O; InChIKey UKOTXHQERFPCBU-XLYGLCRNSA-N

MetaCyc CPD-18427

Formed in:
- 4-acetylnivalenol <=> nivalenol (rxn45136)
- H2O + 4-acetylnivalenol <=> Acetate + H+ + nivalenol (rxn60453)